Glucosinolate biosynthesis in Saccharomyces cerevisiae S288C
Subsystem of Smallbone2013 - Yeast metabolic model with modular rate law (BioModels BIOMD0000000472), a genome-scale metabolic model of Saccharomyces cerevisiae S288C. It holds 3 reactions.
The model assigns no subsystems; reactions are grouped by the KEGG pathway of their KEGG reaction, so a group may be only a fragment of its pathway.

1. isoleucine transaminase
   (S)-3-methyl-2-oxopentanoate + L-glutamate <-> 2-oxoglutarate + L-isoleucine  (cell)

2. leucine transaminase
   4-methyl-2-oxopentanoate + L-glutamate <-> 2-oxoglutarate + L-leucine  (cell)

3. valine transaminase
   3-methyl-2-oxobutanoate + L-glutamate <-> 2-oxoglutarate + L-valine  (cell)